Bbs2 (MGI:MGI:2135267)
Organism: Mus musculus
Type: Gene Ontology causal activity model

Annotated activities:
- Bbs2 has RNA polymerase II-specific DNA-binding transcription factor binding [GO_REF:0000008]
- Bbs2 acts causally upstream of or within negative regulation of gene expression [PMID 18317593, PMID 19150989]
- Bbs2 acts causally upstream of or within sperm axoneme assembly (occurs in testis; occurs in spermatid) [PMID 15539463]
- Bbs2 acts causally upstream of or within Golgi to plasma membrane protein transport [GO_REF:0000008]
- Bbs2 acts causally upstream of or within brain morphogenesis [PMID 18032602]
- Bbs2 acts causally upstream of or within cartilage development [PMID 19195025]
- Bbs2 acts causally upstream of or within positive regulation of multicellular organism growth [PMID 18317593]
- Bbs2 acts causally upstream of or within hippocampus development [PMID 18032602]
- Bbs2 acts causally upstream of or within leptin-mediated signaling pathway (occurs in hypothalamus) [PMID 19150989]
- Bbs2 acts causally upstream of or within cerebral cortex development [PMID 18032602]
- Bbs2 acts causally upstream of or within response to leptin [PMID 18317593]
- Bbs2 acts causally upstream of or within negative regulation of multicellular organism growth [PMID 15539463]
- Bbs2 acts causally upstream of or within striatum development [PMID 18032602]
- Bbs2 acts causally upstream of or within photoreceptor cell maintenance (occurs in retina outer nuclear layer) [PMID 15539463]
- Bbs2 acts causally upstream of or within artery smooth muscle contraction (occurs in aorta) [PMID 20852044]
- Bbs2 acts causally upstream of or within non-motile cilium assembly (occurs in chondrocyte) [PMID 19195025]
- Bbs2 acts causally upstream of or within vasodilation [PMID 20852044]
- Bbs2 acts causally upstream of or within intracellular protein localization [PMID 22228099]
- Bbs2 acts causally upstream of or within adult behavior [PMID 15539463]
- Bbs2 has protein binding; input Dzip1 [PMID 27979967]
Other statements:
- Bbs2 (located in ciliary basal body) [PMID 22922713]
- Bbs2 (located in membrane (part of testis)) [PMID 22139371]
- Bbs2 (located in microvillus (part of cochlear outer hair cell; part of cochlea)) [PMID 25605782]
- Bbs2 (located in stereocilium (part of cochlea; part of cochlear outer hair cell)) [PMID 25605782]
- Bbs2 (part of BBSome (part of testis)) [PMID 22500027]
- Bbs2 (part of BBSome) [GO_REF:0000008]